# other
Organism: Homo sapiens
Source: iTALK, subclass

Members (1190):
- 2, A2M, AANAT, ABCA1, ACE, ACVR1, ACVR1B, ACVR1C, ACVR2A, ACVR2B, ACVRL1, ADAM10, ADAM12, ADAM15, ADAM17, ADAM2, ADAM23, ADAM28, ADAM9, ADCY1, ADCY7, ADCY8, ADCY9, ADCYAP1, ADCYAP1R1, ADGRB2, ADGRE2, ADGRE5, ADGRG1, ADGRL1, ADGRL2, ADGRL4, ADIPOQ, ADIPOR1, ADIPOR2, ADM, ADM2, ADORA1, ADORA2B, ADRA2A, ADRA2B, ADRB3, AFDN, AGR2, AGRN, AGRP, AGT, AGTR1, AGTR2, AHSG
- ALB, ALK, ALOX5, ALOX5AP, AMELX, AMELY, AMFR, AMH, AMHR2, ANGPT1, ANGPT2, ANGPT4, ANGPTL1, ANGPTL2, ANGPTL3, ANGPTL4, ANKRD13C-DT, ANOS1, ANXA1, APCDD1, APLN, APLNR, APLP2, APOB, APOC3, APOD, APOE, APP, AQP1, AQP6, AREG, ARF1, ARTN, ASGR1, ASGR2, ASIC3, ASIP, ATP1A3, ATP6AP2, ATRN, AVP, AVPR1A, AVPR1B, AVPR2, AXL, AZGP1, B2M, BAMBI, BCAM, BCAN
- BDKRB1, BDKRB2, BDNF, BEX3, BGN, BMP10, BMP15, BMP2, BMP3, BMP4, BMP5, BMP6, BMP7, BMP8B, BMPR1A, BMPR1B, BMPR2, BOC, BRS3, BST1, BTC, C1QA, C1QB, C1QTNF1, C1QTNF5, C3, C3AR1, C4A, C4B, C4BPA, C5, C5AR1, C5AR2, C6orf15, CACHD1, CACNA1C, CALCA, CALCB, CALCR, CALCRL, CALM1, CALM2, CALM3, CALR, CAMP, CANX, CATSPER1, CAV1, CCK, CCKAR
- CCKBR, CCN1, CCN3, CCR2, CCR5, CCR6, CCRL2, CD14, CD151, CD177, CD180, CD19, CD1A, CD1B, CD24, CD247, CD34, CD36, CD3D, CD3G, CD4, CD40, CD44, CD46, CD47, CD5, CD55, CD5L, CD63, CD72, CD74, CD79A, CD81, CD9, CD93, CDH1, CDH10, CDH19, CDH2, CDH5, CDH6, CDH7, CDON, CEL, CELA3B, CELSR1, CFAP276, CFH, CFTR, CGA
- CGB8, CGN, CHAD, CHRM1, CHRM3, CHRNA4, CLCF1, CLDN2, CLDN4, CLEC10A, CLEC11A, CLEC2B, CLEC3A, CLEC4M, CMKLR1, CMKLR2, CNGA2, CNR1, CNTF, CNTFR, CNTN1, CNTN2, CNTN4, CNTNAP1, CNTNAP2, COL11A1, COL13A1, COL14A1, COL17A1, COL18A1, COL1A1, COL1A2, COL2A1, COL3A1, COL4A1, COL4A2, COL4A3, COL4A4, COL4A5, COL4A6, COL5A1, COL5A2, COL5A3, COL6A1, COL6A2, COL6A3, COL7A1, COL8A1, COL9A1, COL9A2
- COL9A3, COLQ, CORT, CP, CPAMD8, CR1, CRH, CRHR1, CRHR2, CRLF1, CRP, CSF1, CSF1R, CSF2, CSF2RA, CSF2RB, CSF3, CSF3R, CSH1, CSH2, CSHL1, CSPG4, CTF1, CTHRC1, CUBN, CXCR1, CXCR2, CXCR3, CXCR4, DCBLD2, DCC, DCHS1, DCN, DDR1, DDR2, DEFB1, DEFB103B, DEFB4A, DHH, DKK1, DKK2, DLK1, DLK2, DLL1, DLL3, DLL4, DPP4, DRD2, DRD4, DSCAM
- DUSP18, DYSF, EBI3, ECM1, EDA, EDA2R, EDAR, EDIL3, EDN1, EDN2, EDN3, EDNRA, EDNRB, EFEMP1, EFEMP2, EFNA1, EFNA2, EFNA3, EFNA4, EFNA5, EFNB1, EFNB2, EFNB3, EGFR, ENG, EPGN, EPHA1, EPHA2, EPHA3, EPHA4, EPHA5, EPHA6, EPHA7, EPHA8, EPHB1, EPHB2, EPHB3, EPHB4, EPHB6, EPO, EPOR, ERAP1, ERBB2, ERBB3, ERBB4, EREG, ESAM, EXOC3-AS1, F10, F11
- F11R, F12, F13A1, F2, F2R, F2RL1, F2RL2, F2RL3, F3, F7, F8, F9, FAP, FARP2, FAS, FASLG, FAT4, FBLN1, FBLN2, FBN1, FCER1A, FCGR1A, FCN2, FGA, FGB, FGFR1, FGFR2, FGFR3, FGG, FGL1, FIRRM, FLT1, FLT3, FLT3LG, FLT4, FN1, FPR1, FPR2, FPR3, FSHB, FSHR, FST, FXYD6, FZD1, FZD10, FZD2, FZD3, FZD4, FZD5, FZD6
- FZD7, FZD8, FZD9, GABBR2, GAD1, GAL, GALP, GALR1, GALR2, GALR3, GAS6, GAST, GCG, GCGR, GDF10, GDF11, GDF2, GDF5, GDF6, GDF7, GDF9, GDNF, GFRA1, GFRA2, GFRA3, GFRA4, GH1, GH2, GHR, GHRH, GHRHR, GHRL, GHSR, GIP, GIPR, GJB2, GLP1R, GLP2R, GNAI2, GNAS, GNB3, GNRH1, GNRH2, GNRHR, GP1BA, GP1BB, GP6, GP9, GPC1, GPC2
- GPC3, GPC4, GPC5, GPHA2, GPI, GPIHBP1, GPR135, GPR151, GPR162, GPR182, GPR37, GPR37L1, GPR39, GREM1, GRIN2D, GRM1, GRM3, GRM4, GRM5, GRM7, GRP, GRPR, GSTP1, GUCA2A, GUCA2B, GUCY2C, GUCY2D, GZMB, HAS2, HCRT, HCRTR1, HCRTR2, HDC, HEBP1, HFE, HHIP, HHIPL2, HJV, HLA-A, HLA-B, HLA-C, HLA-DRB1, HLA-E, HLA-F, HLA-G, HMGB1, HMMR, HP, HRAS, HRG
- HRH1, HRH2, HRH3, HRH4, HSP90AA1, HSP90B1, HSPA1A, HSPG2, HTR1A, HTR1B, HTR1D, HTR1E, HTR1F, HTR2A, HTR2B, HTR2C, HTR4, HTR5A, HTR6, HTR7, IAPP, IBSP, ICAM1, ICAM2, ICAM3, ICAM4, ICAM5, IFITM1, IFNA10, IFNA13, IFNA14, IFNA16, IFNA17, IFNA2, IFNA21, IFNA4, IFNA5, IFNA6, IFNA7, IFNA8, IFNAR1, IFNAR2, IFNB1, IFNG, IFNGR1, IFNGR2, IFNL1, IFNL2, IFNL3, IFNLR1
- IFNW1, IGF1R, IGF2R, IHH, IL10RB, IL17RC, IL27RA, IL2RA, IL2RG, IL3RA, IL6R, IL6ST, IL7R, INHA, INHBA, INHBB, INHBC, INHBE, INS, INSL3, INSL5, INSR, ITGA1, ITGA10, ITGA11, ITGA2, ITGA2B, ITGA3, ITGA4, ITGA5, ITGA6, ITGA7, ITGA8, ITGA9, ITGAD, ITGAE, ITGAL, ITGAM, ITGAV, ITGAX, ITGB1, ITGB2, ITGB3, ITGB3BP, ITGB4, ITGB5, ITGB6, ITGB7, ITGB8, ITIH2
- JAG1, JAG2, JMJD6, KCNJ4, KCNN4, KCNQ1, KCNQ3, KCNQ5, KDR, KEL, KIR2DL1, KIR2DL3, KIR2DL4, KIR2DS4, KIR3DL1, KIR3DL2, KISS1, KISS1R, KIT, KITLG, KLK3, KLRC1, KLRC2, KLRD1, KLRG1, KLRK1, KNG1, KREMEN1, KREMEN2, KRTAP4-12, L1CAM, LACRT, LAMA1, LAMA2, LAMA3, LAMA4, LAMA5, LAMB1, LAMB2, LAMB3, LAMC1, LAMC2, LAMC3, LAMP1, LCN1, LCN2, LDLR, LEFTY2, LEP, LEPR
- LGALS3BP, LGR4, LGR5, LGR6, LHB, LHCGR, LIF, LIFR, LILRA3, LILRB1, LILRB2, LIN7C, LINGO1, LIPC, LIPH, LMBR1L, LPA, LPAR1, LPAR2, LPAR3, LPAR4, LPL, LRP1, LRP11, LRP1B, LRP2, LRP4, LRP5, LRP6, LRP8, LRPAP1, LRRC4, LRRC4C, LSR, LTA, LTB, LTBP1, LTBP3, LTBR, LTF, LY6G5C, LY6G6C, LY86, LY96, LYPD3, LYZ, MADCAM1, MAG, MARCO, MAS1
- MATN1, MBL2, MC1R, MC2R, MC3R, MC4R, MC5R, MCAM, MCHR1, MCHR2, MDK, MELTF, MEPE, MERTK, MET, MFAP2, MFAP5, MFGE8, MFNG, MFRP, MGRN1, MIA, MIP, MLN, MLNR, MMP1, MMP12, MMP13, MMP2, MMP24, MMP7, MMP9, MOG, MPL, MRC2, MRGPRX1, MRGPRX2, MST1, MST1R, MSTN, MTNR1A, MTNR1B, MUC2, MUC7, MUSK, MYLK, MYLK2, MYOC, NAMPT, NCAM1
- NCAN, NCSTN, NDP, NECTIN1, NECTIN2, NECTIN3, NECTIN4, NEO1, NGFR, NID1, NID2, NLGN1, NLGN2, NLGN3, NMB, NMBR, NMS, NMU, NMUR1, NMUR2, NODAL, NOTCH1, NOTCH2, NOTCH3, NOTCH4, NPB, NPBWR1, NPBWR2, NPFF, NPFFR1, NPFFR2, NPNT, NPPA, NPPB, NPPC, NPR1, NPR2, NPR3, NPS, NPSR1, NPTN, NPVF, NPW, NPY, NPY1R, NPY2R, NPY4R, NPY5R, NRCAM, NRG1
- NRG2, NRG3, NRG4, NRP1, NRP2, NRSN1, NRTN, NRXN1, NRXN2, NRXN3, NT5E, NTF3, NTF4, NTN1, NTN3, NTN4, NTNG1, NTNG2, NTRK1, NTRK2, NTRK3, NTS, NTSR1, NTSR2, NUCB2, NXPH1, NXPH2, NXPH3, OBP2A, OCLN, OGFR, OLAH, OLFM2, OLR1, OMG, OPRD1, OPRK1, OPRL1, OPRM1, OR1E1, OR1G1, ORAI2, ORM1, OSM, OSMR, OSTN, OXT, OXTR, P2RX7, P2RY12
- P2RY14, P4HB, PAPLN, PCSK9, PDAP1, PDE1A, PDE1B, PDE1C, PDGFRB, PDX1, PDYN, PECAM1, PENK, PF4, PGAP6, PGRMC1, PHEX, PI3, PIGF, PIK3CD-AS1, PIP, PKM, PLA2G10, PLA2R1, PLAT, PLAU, PLAUR, PLD2, PLG, PLGRKT, PLPP6, PLSCR4, PLTP, PLXNA1, PLXNA2, PLXNA3, PLXNA4, PLXNB1, PLXNB2, PLXNB3, PLXNC1, PLXND1, PMCH, PNOC, PODXL, PODXL2, POMC, PON2, PPY, PRL
- PRLH, PRLHR, PRLR, PRND, PROC, PROCR, PROK1, PROK2, PROKR1, PROKR2, PROS1, PRSS23, PSAP, PSEN1, PSPN, PTCH1, PTCH2, PTDSS1, PTGDR, PTGDR2, PTGIR, PTGS2, PTH, PTH1R, PTH2, PTH2R, PTHLH, PTMA, PTN, PTPRA, PTPRB, PTPRD, PTPRF, PTPRG, PTPRM, PTPRS, PTPRU, PTPRZ1, PVR, PYY, QDPR, QRFP, QRFPR, RAET1E, RAMP1, RAMP2, RAMP3, RARRES2, RBP3, RBP4
- RELN, REN, RET, RGMA, RGMB, RHAG, RHBDL2, RIMS1, RIMS2, RLN1, RLN2, RLN3, RNASE2, ROBO1, ROBO2, ROBO3, ROBO4, ROR1, ROR2, RPH3A, RPS19, RPSA, RSPO1, RSPO2, RSPO3, RSPO4, RTN4, RTN4R, RTN4RL1, RXFP1, RXFP2, RXFP3, RXFP4, RYK, S100A8, S100A9, S1PR1, S1PR3, S1PR4, S1PR5, SAA1, SCARB1, SCARF1, SCGB1A1, SCGB3A1, SCGB3A2, SCN10A, SCN4A, SCT, SCTR
- SDC1, SDC2, SDC3, SDC4, SELE, SELL, SELP, SELPLG, SEMA3A, SEMA3B, SEMA3C, SEMA3D, SEMA3E, SEMA3F, SEMA3G, SEMA4A, SEMA4B, SEMA4C, SEMA4D, SEMA4F, SEMA4G, SEMA5A, SEMA6A, SEMA6D, SEMA7A, SERPINA1, SERPINA7, SERPINC1, SERPINE1, SERPINE2, SERPING1, SFRP1, SFTPA1, SFTPA2, SFTPD, SHANK1, SHBG, SHH, SIRPA, SIRPB1, SLC16A2, SLC16A4, SLC17A7, SLC18A2, SLC18A3, SLC2A2, SLC37A1, SLC40A1, SLC44A5, SLC45A3
- SLC5A11, SLC9C2, SLIT1, SLIT2, SLIT3, SLPI, SMO, SORBS1, SORL1, SORT1, SOST, SPINK1, SPINT1, SPON2, SPP1, SST, SSTR1, SSTR2, SSTR3, SSTR4, SSTR5, ST14, STRA6, SYTL3, TAC1, TAC3, TAC4, TACR1, TACR2, TACR3, TBXA2R, TCN2, TCTN1, TEK, TF, TFPI, TFR2, TFRC, TG, TGFBR1, TGFBR2, TGFBR3, TGM2, THBD, THBS1, THBS2, THPO, TIE1, TIMP1, TIMP2
- TIMP3, TLR1, TLR2, TLR4, TLR5, TLR6, TLR7, TLR9, TMEM222, TMEM67, TMPRSS6, TNC, TNF, TNFRSF10A, TNFRSF10B, TNFRSF10C, TNFRSF10D, TNFRSF11A, TNFRSF11B, TNFRSF12A, TNFRSF13B, TNFRSF13C, TNFRSF14, TNFRSF17, TNFRSF19, TNFRSF1A, TNFRSF1B, TNFRSF21, TNFRSF25, TNFRSF6B, TNFRSF8, TNFSF10, TNFSF11, TNFSF12, TNFSF13, TNFSF13B, TNFSF15, TNFSF8, TPH1, TRAF2, TREM2, TRH, TRHR, TRPC3, TRPC5, TSHB, TSHR, TSLP, TSPAN1, TYRO3
- TYROBP, UBA52, UCN, UCN2, UCN3, ULBP2, UNC5A, UNC5B, UNC5C, UNC5D, UTS2, UTS2B, UTS2R, VANGL1, VASP, VCAM1, VCAN, VIM, VIP, VIPR1, VIPR2, VLDLR, VTN, VWF, WNT1, WNT11, WNT16, WNT2, WNT3, WNT3A, WNT4, WNT5A, WNT7A, WNT7B, XCL2, XCR1, YARS1, ZG16B, ZNRF3, ZP3